Type: synthetic organic

Targets:
Cystine/glutamate transporter [SLC7A11] (inhibitor, inhibition; pIC50 5.3; human; PMID 20303751)
mGlu1 receptor [Grm1] (agonist, full agonist; pKi 7.5-8.0; rat; PMID 12695537, 11080213)
mGlu5 receptor [Grm5] (agonist, full agonist; pIC50 7.5; rat; PMID 11080213)

Ligand: quisqualate